foxb1b (ZFIN:ZDB-GENE-990415-77)
GO-CAM causal activity model. Organism: Danio rerio.

Annotated activities:
- foxb1b acts causally upstream of or within brain development [expression pattern: PMID 9778500]